Ascorbate metabolism in an organism that the file does not name
Subsystem of OptFlux repository model iLB1027, a genome-scale metabolic model of an organism that the file does not name. It holds 10 reactions and 9 genes.
The model file names no subsystems; reactions are grouped by the subsystem or pathway that their identifiers have in BiGG, VMH, KEGG or MetaCyc, so a group may be only a fragment of its pathway.

- GDP-mannose <-> GDP-L-galactose in the cytoplasm. GDP-mannose 3,5 epimerase, encoded by G_305972.
- GDP-L-galactose + Phosphate <-> H+ + beta-L-Galactose 1-phosphate + GDP in the cytoplasm. GDP-L-galactose phosphorylase, encoded by G_Phatr_1413_bd.
- beta-L-Galactose 1-phosphate + H2O -> Phosphate + L-Galactose in the cytoplasm. Galactose-1-phosphate phosphatase, encoded by G_305374.
- NAD+ + L-Galactose -> L-Galactono-1,4-lactone + H+ + NADH in the cytoplasm. Galactose dehydrogenase, encoded by G_304431.
- 2 Ferricytochrome c + L-Galactono-1,4-lactone -> 2 Ferrocytochrome c + L-Ascorbate + 3 H+ in the mitochondrion. L-galactono-1,4-lactone dehydrogenase, encoded by G_311149.
- L-Ascorbate + Hydrogen peroxide + H+ -> 2 H2O + Dehydroascorbate in the mitochondrion. Ascorbate peroxidase, encoded by G_300339.
- 2 Glutathione, reduced + Dehydroascorbate -> L-Ascorbate + Glutathione disulfide, oxidized + H+ in the mitochondrion. Dehydroascorbate oxidoreductase, encoded by G_307060.
- Hydrogen peroxide + L-Ascorbate + H+ -> Dehydroascorbate + 2 H2O in the cytoplasm. Ascorbate peroxidase, encoded by G_308536.
- Dehydroascorbate + 2 Glutathione, reduced -> Glutathione disulfide, oxidized + H+ + L-Ascorbate in the chloroplast. Dehydroascorbate oxidoreductase, encoded by G_303915.
- H+ + Hydrogen peroxide + L-Ascorbate -> 2 H2O + Dehydroascorbate in the chloroplast. Ascorbate peroxidase, encoded by G_300339.

Genes: G_305374, G_304431, G_305972, G_311149, G_Phatr_1413_bd, G_303915, G_307060, G_300339, G_308536